RBM19 (RNA binding motif protein 19)
Signalling relations curated in SPIKE. Organism: Homo sapiens.

- Interacts with: PTPN12 (Y2H) [PMID 15231748]